Compound: (S)-2,3-Epoxysqualene
KEGG compound C01054
Also called: Squalene 2,3-epoxide; Squalene 2,3-oxide; (S)-Squalene-2,3-epoxide; 2,3-Oxidosqualene; (3S)-2,3-Epoxy-2,3-dihydrosqualene

[Properties]
- Formula: C30H50O
- Exact mass: 426.3862
- Mol weight: 426.72

[Reactions]
- Sterol <=> (S)-2,3-Epoxysqualene (R02116)
- Squalene + Oxygen + [Reduced NADPH---hemoprotein reductase] <=> (S)-2,3-Epoxysqualene + [Oxidized NADPH---hemoprotein reductase] + H2O (R02874, EC 1.14.14.17)
- (S)-2,3-Epoxysqualene <=> Lanosterol (R03199, EC 5.4.99.7)
- (S)-2,3-Epoxysqualene <=> Cycloartenol (R03200, EC 5.4.99.8)
- (S)-2,3-Epoxysqualene <=> Triterpenoid (R03201)
- (S)-2,3-Epoxysqualene <=> Lupeol (R06466, EC 5.4.99.41)
- (S)-2,3-Epoxysqualene <=> beta-Amyrin (R06469, EC 5.4.99.39)
- (S)-2,3-Epoxysqualene <=> alpha-Amyrin (R06471, EC 5.4.99.40)
- (S)-2,3-Epoxysqualene <=> Euphol (R08376)
- (S)-2,3-Epoxysqualene <=> Cucurbitacin E (R08378)
- (S)-2,3-Epoxysqualene <=> Taraxerol (R09476, EC 5.4.99.35)
- (S)-2,3-Epoxysqualene <=> Cucurbitadienol (R09688, EC 5.4.99.33)
- (S)-2,3-Epoxysqualene <=> Protostadienol (R09689, EC 5.4.99.32)
- Arabidiol <=> (S)-2,3-Epoxysqualene + H2O (R09700, EC 4.2.1.124)
- Dammarenediol-II <=> (S)-2,3-Epoxysqualene + H2O (R09701, EC 4.2.1.125)
- (S)-2,3-Epoxysqualene <=> Thalianol (R09709, EC 5.4.99.31)
- (S)-2,3-Epoxysqualene <=> Germanicol (R09710, EC 5.4.99.34)
- (S)-2,3-Epoxysqualene <=> Isomultiflorenol (R09711, EC 5.4.99.36)
- (S)-2,3-Epoxysqualene <=> Camelliol C (R09713, EC 5.4.99.38)
- Lupan-3beta,20-diol <=> (S)-2,3-Epoxysqualene + H2O (R09743, EC 4.2.1.128)
- (S)-2,3-Epoxysqualene <=> Shionone (R09906, EC 5.4.99.46)
- (S)-2,3-Epoxysqualene <=> Parkeol (R09907, EC 5.4.99.47)
- (S)-2,3-Epoxysqualene <=> Achilleol B (R09908, EC 5.4.99.48)
- (S)-2,3-Epoxysqualene <=> Glutinol (R09909, EC 5.4.99.49)
- (S)-2,3-Epoxysqualene <=> Friedelin (R09910, EC 5.4.99.50)
- (S)-2,3-Epoxysqualene <=> Baccharis oxide (R09911, EC 5.4.99.51)
- (S)-2,3-Epoxysqualene <=> alpha-seco-Amyrin (R09912, EC 5.4.99.52)
- (S)-2,3-Epoxysqualene <=> Marneral (R09913, EC 5.4.99.53)
- (S)-2,3-Epoxysqualene <=> beta-seco-Amyrin (R09914, EC 5.4.99.54)
- (S)-2,3-Epoxysqualene <=> delta-Amyrin (R09915, EC 5.4.99.55)
- (S)-2,3-Epoxysqualene <=> Tirucalla-7,24-dien-3beta-ol (R09916, EC 5.4.99.56)
- (S)-2,3-Epoxysqualene <=> Baruol (R09917, EC 5.4.99.57)
- Squalene + 2 Ferrocytochrome b5 + Oxygen + 2 H+ <=> (S)-2,3-Epoxysqualene + 2 Ferricytochrome b5 + H2O (R12355, EC 1.14.19.-)

[Pathways]
- Steroid biosynthesis (map00100)
- Sesquiterpenoid and triterpenoid biosynthesis (map00909)
- Biosynthesis of various alkaloids (map00996)
- Biosynthesis of various plant secondary metabolites (map00999)
- Biosynthesis of plant secondary metabolites (map01060)
- Biosynthesis of terpenoids and steroids (map01062)
- Biosynthesis of plant hormones (map01070)
- Metabolic pathways (map01100)
- Biosynthesis of secondary metabolites (map01110)

[Modules]
- Cholesterol biosynthesis, FPP => cholesterol (M00101)
- Ergocalciferol biosynthesis, FPP => ergosterol/ergocalciferol (M00102)
- Phytosterol biosynthesis, squalene 2,3-epoxide => campesterol/sitosterol (M00917)
- QS-7 biosynthesis, 2,3-epoxysqualene => QS-7 (M00971)

[Classification]
- Lipids > PR  Prenol lipids > PR01 Isoprenoids > PR0106 C30 isoprenoids (triterpenes) > PR010601 Acyclic triterpenoids
- Phytochemical compounds > Terpenoids > Triterpenoids (C30) > Liner triterpenes

[Cross-references]
- PubChem: 4295
- ChEBI: 15441
- LIPIDMAPS: LMPR0106010010
- KNApSAcK: C00007282
- PDB-CCD: 2TX[PDBj]
- J-GLOBAL: J39.259F
